EC 3.4.11.15: aminopeptidase Y

Reaction catalysed:
- Preferentially, release of N-terminal lysine
Other names: aminopeptidase (cobalt-activated); aminopeptidase Co; lysyl aminopeptidase
Comments:
- Inhibited by Zn(2+) and Mn(2+).
- Hydrolyzes L-lysyl-4-nitroanilide and, more slowly, L-arginyl-4-nitroanilide.
- Belongs to peptidase family M28B.
Class: Hydrolases (EC 3.-.-.-) > Acting on peptide bonds (peptidases) (EC 3.4.-.-) > Aminopeptidases (EC 3.4.11.-)
Cofactors recorded on its proteins: Zn(2+) (2)

Swiss-Prot proteins (2 in 2 organisms):
- Pyrococcus furiosus (strain ATCC 43587 / DSM 3638 / JCM 8422 / Vc1): PF1861 (Q8TZW4)
- Saccharomyces cerevisiae (strain ATCC 204508 / S288c) (Baker's yeast): APE3 (P37302)
